Organism: Homo sapiens
Source: CORUM
Cell line: HeLa cells
Purification: anti tag coimmunoprecipitation
Reference: PMID 16413547

Subunits (2):
- AJUBA (ajuba LIM protein): LIM domain-containing protein ajuba
- LATS2 (large tumor suppressor kinase 2): Serine/threonine-protein kinase LATS2

Complex: AJUBA-LATS2 complex
The complex LATS2-AJUBA regulates spindle organization through recruitment of gamma-tubulin to centrosomes.
Synonyms: LATS2-AJUBA complex
Functions: centrosome; spindle organization
